Fatty acid biosynthesis in Thraustochytrium sp. (strain ATCC 26185 / S-3)

Class: Lipid metabolism

Member: Polyunsaturated fatty acid synthase subunit A, gene ORF-A, UniProt A0A1B3PEI6, EC 2.3.1.-
  Cofactors: pantetheine 4'-phosphate
  Function: Poliketide synthase-like protein; part of the polyunsaturated fatty acid synthase composed of the 3 PKS-like subunits A, B and C (PubMed:27527703). While the saturated fatty acids (SFAs) in Thraustochytrium are produced by the conventional fatty acid synthase (FAS) pathway, polyunsaturated fatty acids (PUFAs) including docosahexeanoic acid (DHA) and docosapentaenoic acid (DPA) are synthesized via an anaerobical PKS pathway (PubMed:27527703). PUFA synthase assimilates fatty acyl-CoA, the product of FAS, as the starter unit to synthesize DPA, and this starter unit may be butyryl-CoA, hexanoyl-CoA, or octanoyl-CoA (By similarity). DPA and DHA biosynthesis seem to differ by the reduction at the N-3 position by PUFA synthase, not the extension of carbon chain (By similarity). In DHA biosynthesis, PUFA synthase extends the fatty acyl chain from the methyl toward the carboxyl end, and the double bond is formed when the carbon chain is growing, instead of afterward (By similarity). Therefore, PUFA synthase is unable to transform DPA to DHA, suggesting that DPA is not the precursor of DHA (By similarity). Moreover, DPA molecule is partly extended by FAS KS domain, so DPA biosynthesis is less dependent on PUFA synthase KS domain than DHA (By similarity).
  Evidence for the pathway: experimental (PMID:27527703)
Member: Polyunsaturated fatty acid synthase subunit B, gene ORF-B, UniProt A0A1B3PEI8, EC 2.3.1.-
  Function: Poliketide synthase-like protein; part of the polyunsaturated fatty acid synthase composed of the 3 PKS-like subunits A, B and C (PubMed:27527703). While the saturated fatty acids (SFAs) in Thraustochytrium are produced by the conventional fatty acid synthase (FAS) pathway, polyunsaturated fatty acids (PUFAs) including docosahexeanoic acid (DHA) and docosapentaenoic acid (DPA) are synthesized via an anaerobical PKS pathway (PubMed:27527703). PUFA synthase assimilates fatty acyl-CoA, the product of FAS, as the starter unit to synthesize DPA, and this starter unit may be butyryl-CoA, hexanoyl-CoA, or octanoyl-CoA (By similarity). DPA and DHA biosynthesis seem to differ by the reduction at the N-3 position by PUFA synthase, not the extension of carbon chain (By similarity). In DHA biosynthesis, PUFA synthase extends the fatty acyl chain from the methyl toward the carboxyl end, and the double bond is formed when the carbon chain is growing, instead of afterward (By similarity). Therefore, PUFA synthase is unable to transform DPA to DHA, suggesting that DPA is not the precursor of DHA (By similarity). Moreover, DPA molecule is partly extended by FAS KS domain, so DPA biosynthesis is less dependent on PUFA synthase KS domain than DHA (By similarity).
  Evidence for the pathway: experimental (PMID:27527703)
Member: Polyunsaturated fatty acid synthase subunit C, gene ORF-C, UniProt A0A1B3PEI9, EC 4.2.1.-
  Function: Polyketide synthase-like protein; part of the polyunsaturated fatty acid synthase composed of the 3 PKS-like subunits A, B and C (PubMed:27527703). While the saturated fatty acids (SFAs) in Thraustochytrium are produced by the conventional fatty acid synthase (FAS) pathway, polyunsaturated fatty acids (PUFAs) including docosahexeanoic acid (DHA) and docosapentaenoic acid (DPA) are synthesized via an anaerobical PKS pathway (PubMed:27527703). PUFA synthase assimilates fatty acyl-CoA, the product of FAS, as the starter unit to synthesize DPA, and this starter unit may be butyryl-CoA, hexanoyl-CoA, or octanoyl-CoA (By similarity). DPA and DHA biosynthesis seem to differ by the reduction at the N-3 position by PUFA synthase, not the extension of carbon chain (By similarity). In DHA biosynthesis, PUFA synthase extends the fatty acyl chain from the methyl toward the carboxyl end, and the double bond is formed when the carbon chain is growing, instead of afterward (By similarity). Therefore, PUFA synthase is unable to transform DPA to DHA, suggesting that DPA is not the precursor of DHA (By similarity). Moreover, DPA molecule is partly extended by FAS KS domain, so DPA biosynthesis is less dependent on PUFA synthase KS domain than DHA (By similarity).
  Evidence for the pathway: experimental (PMID:27527703)
Member: Phosphopantetheinyl transferase, gene PPTase, UniProt A0A1B3PEJ0, EC 2.7.8.7
  apo-[ACP] + CoA => holo-[ACP] + adenosine 3',5'-bisphosphate + H(+) [RHEA:12068] PMID:27527703
  Location: Cytoplasm, cytosol
  Function: Phosphopantetheinyl transferase that is essential for attaching phosphopantetheine to ACP domains of the polyunsaturated fatty acid (PUFA) synthase converting the inactive apo-synthase to the active holo-synthase.
  Evidence for the pathway: experimental (PMID:27527703)
